RHEA:82963: an alpha-Neu5Ac-(2->3)-beta-D-Gal-(1->4)-6-O-sulfo-beta-D-GlcNAc-(1->3)-beta-D-Gal-(1->4)-beta-D-GlcNAc-(1->3)-beta-D-Gal-(1->4)-beta-D-GlcNAc derivative + 3'-phosphoadenylyl sulfate = an alpha-Neu5Ac-(2->3)-6-O-sulfo-beta-D-Gal-(1->4)-6-O-sulfo-beta-D-GlcNAc-(1->3)-beta-D-Gal-(1->4)-beta-D-GlcNAc-(1->3)-beta-D-Gal-(1->4)-beta-D-GlcNAc derivative + adenosine 3',5'-bisphosphate + H(+)

Left side:
- an alpha-Neu5Ac-(2->3)-beta-D-Gal-(1->4)-6-O-sulfo-beta-D-GlcNAc-(1->3)-beta-D-Gal-(1->4)-beta-D-GlcNAc-(1->3)-beta-D-Gal-(1->4)-beta-D-GlcNAc derivative [α-Neu5Ac-(2→3)-β-D-Gal-(1→4)-6-O-sulfo-β-D-GlcNAc-(1→3)-β-D-Gal-(1→4)-β-D-GlcNAc-(1→3)-β-D-Gal-(1→4)-β-D-GlcNAc(2−)]: CHEBI:232736; formula C53H85N4O42SR, charge -2; SMILES *O[C@@H]1O[C@H](CO)[C@@H](O[C@@H]2O[C@H](CO)[C@H](O)[C@H](O[C@@H]3O[C@H](CO)[C@@H](O[C@@H]4O[C@H](CO)[C@H](O)[C@H](O[C@@H]5O[C@H](COS(=O)(=O)[O-])[C@@H](O[C@@H]6O[C@H](CO)[C@H](O)[C@H](O[C@]7(C(=O)[O-])C[C@H](O)[C@@H](NC(C)=O)[C@H]([C@H](O)[C@H](O)CO)O7)[C@H]6O)[C@H](O)[C@H]5NC(C)=O)[C@H]4O)[C@H](O)[C@H]3NC(C)=O)[C@H]2O)[C@H](O)[C@H]1NC(C)=O
- 3'-phosphoadenylyl sulfate [3'-phosphonato-5'-adenylyl sulfate(4−)]: CHEBI:58339; formula C10H11N5O13P2S, charge -4; SMILES Nc1ncnc2c1ncn2[C@@H]1O[C@H](COP(=O)([O-])OS(=O)(=O)[O-])[C@@H](OP(=O)([O-])[O-])[C@H]1O
Right side:
- an alpha-Neu5Ac-(2->3)-6-O-sulfo-beta-D-Gal-(1->4)-6-O-sulfo-beta-D-GlcNAc-(1->3)-beta-D-Gal-(1->4)-beta-D-GlcNAc-(1->3)-beta-D-Gal-(1->4)-beta-D-GlcNAc derivative [α-Neu5Ac-(2→3)-6-O-sulfo-β-D-Gal-(1→4)-6-O-sulfo-β-D-GlcNAc-(1→3)-β-D-Gal-(1→4)-β-D-GlcNAc-(1→3)-β-D-Gal-(1→4)-β-D-GlcNAc(3−)]: CHEBI:232737; formula C53H84N4O45S2R, charge -3; SMILES *O[C@@H]1O[C@H](CO)[C@@H](O[C@@H]2O[C@H](CO)[C@H](O)[C@H](O[C@@H]3O[C@H](CO)[C@@H](O[C@@H]4O[C@H](CO)[C@H](O)[C@H](O[C@@H]5O[C@H](COS(=O)(=O)[O-])[C@@H](O[C@@H]6O[C@H](COS(=O)(=O)[O-])[C@H](O)[C@H](O[C@]7(C(=O)[O-])C[C@H](O)[C@@H](NC(C)=O)[C@H]([C@H](O)[C@H](O)CO)O7)[C@H]6O)[C@H](O)[C@H]5NC(C)=O)[C@H]4O)[C@H](O)[C@H]3NC(C)=O)[C@H]2O)[C@H](O)[C@H]1NC(C)=O
- adenosine 3',5'-bisphosphate [adenosine 3',5'-bismonophosphate(4−)]: CHEBI:58343; formula C10H11N5O10P2, charge -4; SMILES Nc1ncnc2c1ncn2[C@@H]1O[C@H](COP(=O)([O-])[O-])[C@@H](OP(=O)([O-])[O-])[C@H]1O
- H(+) [hydron]: CHEBI:15378; formula H, charge 1; SMILES [H+]
Reaction SMILES (left to right): *O[C@@H]1O[C@H](CO)[C@@H](O[C@@H]2O[C@H](CO)[C@H](O)[C@H](O[C@@H]3O[C@H](CO)[C@@H](O[C@@H]4O[C@H](CO)[C@H](O)[C@H](O[C@@H]5O[C@H](COS(=O)(=O)[O-])[C@@H](O[C@@H]6O[C@H](CO)[C@H](O)[C@H](O[C@]7(C(=O)[O-])C[C@H](O)[C@@H](NC(C)=O)[C@]([H])([C@H](O)[C@H](O)CO)O7)[C@H]6O)[C@H](O)[C@H]5NC(C)=O)[C@H]4O)[C@H](O)[C@H]3NC(C)=O)[C@H]2O)[C@H](O)[C@H]1NC(C)=O.NC1=NC=NC2=C1N=CN2[C@@H]1O[C@H](COP(=O)([O-])OS(=O)(=O)[O-])[C@@H](OP(=O)([O-])[O-])[C@H]1O>>*O[C@@H]1O[C@H](CO)[C@@H](O[C@@H]2O[C@H](CO)[C@H](O)[C@H](O[C@@H]3O[C@H](CO)[C@@H](O[C@@H]4O[C@H](CO)[C@H](O)[C@H](O[C@@H]5O[C@H](COS(=O)(=O)[O-])[C@@H](O[C@@H]6O[C@H](COS(=O)(=O)[O-])[C@H](O)[C@H](O[C@]7(C(=O)[O-])C[C@H](O)[C@@H](NC(C)=O)[C@]([H])([C@H](O)[C@H](O)CO)O7)[C@H]6O)[C@H](O)[C@H]5NC(C)=O)[C@H]4O)[C@H](O)[C@H]3NC(C)=O)[C@H]2O)[C@H](O)[C@H]1NC(C)=O.NC1=NC=NC2=C1N=CN2[C@@H]1O[C@H](COP(=O)([O-])[O-])[C@@H](OP(=O)([O-])[O-])[C@H]1O.[H+]
Status: approved, chemically balanced.
General form of 1 reaction(s):
- an N(4)-{alpha-Neu5Ac-(2->6)-beta-D-Gal-(1->4)-beta-D-GlcNAc-(1->2)-alpha-D-Man-(1->3)-[alpha-Neu5Ac-(2->3)-beta-D-Gal-(1->4)-6-O-sulfo-beta-D-GlcNAc-(1->3)-beta-D-Gal-(1->4)-beta-D-GlcNAc-(1->3)-beta-D-Gal-(1->4)-beta-D-GlcNAc-(1->2)-alpha-D-Man-(1->6)]-beta-D-Man-(1->4)-beta-D-GlcNAc-(1->4)-beta-D-GlcNAc}-L-asparaginyl-[protein] + 3'-phosphoadenylyl sulfate = an N(4)-{alpha-Neu5Ac-(2->6)-beta-D-Gal-(1->4)-beta-D-GlcNAc-(1->2)-alpha-D-Man-(1->3)-[alpha-Neu5Ac-(2->3)-6-O-sulfo-beta-D-Gal-(1->4)-6-O-sulfo-beta-D-GlcNAc-(1->3)-beta-D-Gal-(1->4)-beta-D-GlcNAc-(1->3)-beta-D-Gal-(1->4)-beta-D-GlcNAc-(1->2)-alpha-D-Man-(1->6)]-beta-D-Man-(1->4)-beta-D-GlcNAc-(1->4)-beta-D-GlcNAc}-L-asparaginyl-[protein] + adenosine 3',5'-bisphosphate + H(+) (RHEA:82991)

Literature: PMID:38034954
